Organism: Saccharomyces cerevisiae S288C
Location: Membrane; Multi-pass membrane protein (Potential)
General function: Involved in transmembrane transporter activity
Specific function: Probable glucose transporter

## Metabolites
D-Glucose; D-Fructose; hydron; D-Mannose

## Gene Ontology
Component: cell part; membrane; membrane part; intrinsic to membrane; integral to membrane
Function: substrate-specific transmembrane transporter activity; transporter activity; transmembrane transporter activity
Process: transmembrane transport; establishment of localization; transport

## References
PMID 8641269

Protein: Hexose transporter HXT16 (HXT16, YJR158W, UniProt P47185)